# 3alpha,17alpha-Dihydroxy-5beta-pregnane-11,20-dione
KEGG compound C14598
Also called: 17alpha-Hydroxy-11-ketopregnanolone

Properties
Formula: C21H32O4
Exact mass: 348.2301
Mol weight: 348.4764

Cross-references
CAS: 641-78-1
PubChem: 17395598
ChEBI: 34354
NIKKAJI: J205.916I
